Category: collagen
Organism: Homo sapiens
Source: Matrisome, functional category of intercellular communication
Parent category: ecm

Members (45):
- , COL10A1, COL11A1, COL11A2, COL12A1, COL13A1, COL14A1, COL15A1, COL16A1, COL17A1, COL18A1, COL19A1, COL1A1, COL1A2, COL20A1, COL21A1, COL22A1, COL23A1, COL24A1, COL25A1, COL26A1, COL27A1, COL28A1, COL2A1, COL3A1, COL4A1, COL4A2, COL4A3, COL4A4, COL4A5, COL4A6, COL5A1, COL5A2, COL5A3, COL6A1, COL6A2, COL6A3, COL6A5, COL6A6, COL7A1, COL8A1, COL8A2, COL9A1, COL9A2, COL9A3